iCstr1115FB23 (BioModels MODEL2304270002): Biosynthesis of amino acids
Organism: Corynebacterium striatum
93 reactions and 102 genes.

- N2-Acetyl-L-ornithine + H2O -> Acetate + Ornithine in the default. Acetylornithine deacetylase (EC 3.5.1.14, 3.5.1.16), encoded by I6I72_RS10770 or I6I72_RS03145 or I6I72_RS04085.
- Carbamoyl phosphate + Ornithine <-> L-Citrulline + H+ + Phosphate in the default. Ornithine carbamoyltransferase (EC 2.1.3.3), encoded by argF.
- L-Aspartate + ATP + L-Citrulline -> AMP + N(omega)-(L-Arginino)succinate + H+ + Diphosphate in the default. Argininosuccinate synthase (EC 6.3.4.5), encoded by I6I72_RS13465.
- N(omega)-(L-Arginino)succinate <-> L-Arginine + Fumarate in the default. Argininosuccinate lyase (EC 4.3.2.1), encoded by argH.
- L-Arginine + H2O -> L_Ornithine + Urea in the default. Arginase (EC 3.5.3.1), no gene assigned.
- N2-Acetyl-L-ornithine + L-Glutamate <-> N-Acetyl-L-glutamate + Ornithine in the default. Ornithine transacetylase (EC 2.3.1.35), encoded by argJ.
- N-Acetyl-L-glutamate + ATP -> N-Acetyl-L-glutamyl 5-phosphate + ADP in the default. Acetylglutamate kinase (EC 2.7.2.8), encoded by argB.
- N-Acetyl-L-glutamate 5-semialdehyde + NADP+ + Phosphate <-> N-Acetyl-L-glutamyl 5-phosphate + H+ + NADPH in the default. N-acetyl-g-glutamyl-phosphate reductase (EC 1.2.1.38), encoded by argC.
- S-Adenosyl-L-homocysteine + H2O -> Adenine + S-Ribosyl-L-homocysteine in the default. S-adenosylhomocysteine nucleosidase (EC 3.2.2.9), encoded by I6I72_RS08865.
- S-Ribosyl-L-homocysteine -> 4,5-dihydroxy-2,3-pentanedione + L-Homocysteine in the default. S-ribosylhomocysteine cleavage enzyme (EC 4.4.1.21), encoded by I6I72_RS05525.
- 5-Methyltetrahydrofolate + L-Homocysteine -> L-Methionine + 5,6,7,8-Tetrahydrofolate in the default. Methionine synthase (EC 2.1.1.13), encoded by metE.
- ATP + H2O + L-Methionine -> S-Adenosyl-L-methionine + Phosphate + Diphosphate in the default. Methionine adenosyltransferase (EC 2.5.1.6), encoded by metK or metK.
- L-Serine + 5,6,7,8-Tetrahydrofolate <-> Glycine + H2O + 5,10-Methylenetetrahydrofolate in the default. Glycine hydroxymethyltransferase, reversible (EC 2.1.2.1), encoded by glyA.
- L-Homocysteine + 5 Methyltetrahydropteroyltri L glutamate C25H36N8O12 -> Tetrahydropteroyltri L glutamate C24H34N8O12 + L-Methionine in the default. 5 methyltetrahydropteroyltriglutamate homocysteine S methyltransferase (EC 2.1.1.14), encoded by metE.
- L-Aspartate + ATP <-> 4-Phospho-L-aspartate + ADP in the default. Aspartate kinase (EC 2.7.2.4), encoded by I6I72_RS06190.
- L-Aspartate 4-semialdehyde + NADP+ + Phosphate <-> 4-Phospho-L-aspartate + H+ + NADPH in the default. Aspartate-semialdehyde dehydrogenase (EC 1.2.1.11), encoded by I6I72_RS06185.
- ATP + 5-Phospho-alpha-D-ribose 1-diphosphate + 6 H+ -> Diphosphate + 1-(5-Phosphoribosyl)-ATP in the default. ATP phosphoribosyltransferase (EC 2.4.2.17), encoded by hisG.
- H2O + 1-(5-Phosphoribosyl)-ATP -> 7 H+ + Diphosphate + 1-(5-Phosphoribosyl)-AMP in the default. Phosphoribosyl-ATP pyrophosphatase (EC 3.6.1.31), encoded by I6I72_RS00480.
- H2O + 1-(5-Phosphoribosyl)-AMP -> 1-(5-Phosphoribosyl)-5-[(5-phosphoribosylamino)methylideneamino]imidazole-4-carboxamide in the default. Phosphoribosyl-AMP cyclohydrolase (EC 3.5.4.19), encoded by hisI.
- 1-(5-Phosphoribosyl)-5-[(5-phosphoribosylamino)methylideneamino]imidazole-4-carboxamide <-> 5-[(5-phospho-1-deoxyribulos-1-ylamino)methylideneamino]-1-(5-phosphoribosyl)imidazole-4-carboxamide in the default. 1-(5-phosphoribosyl)-5-[(5-phosphoribosylamino)methylideneamino)imidazole-4-carboxamide isomerase (EC 5.3.1.16), encoded by priA.
- L-Glutamine + 5-[(5-phospho-1-deoxyribulos-1-ylamino)methylideneamino]-1-(5-phosphoribosyl)imidazole-4-carboxamide -> 5-Amino-1-(5-Phospho-D-ribosyl)imidazole-4-carboxamide + D-erythro-1-(Imidazol-4-yl)glycerol 3-phosphate + L-Glutamate + H+ in the default. Imidazole-glycerol-3-phosphate synthase (EC 2.4.2.-, 4.1.3.-), encoded by hisH and hisF.
- D-erythro-1-(Imidazol-4-yl)glycerol 3-phosphate -> H2O + 3-(Imidazol-4-yl)-2-oxopropyl phosphate in the default. Imidazoleglycerol-phosphate dehydratase (EC 4.2.1.19), encoded by hisB.
- L-Glutamate + 3-(Imidazol-4-yl)-2-oxopropyl phosphate -> 2-Oxoglutarate + L-Histidinol phosphate in the default. Histidinol-phosphate transaminase (EC 2.6.1.9), encoded by I6I72_RS11865 or hisC.
- N2-Acetyl-L-ornithine + 2-Oxoglutarate <-> N-Acetyl-L-glutamate 5-semialdehyde + L-Glutamate in the default. Acetylornithine transaminase (EC 2.6.1.11), encoded by I6I72_RS13450.
- 2-Oxoglutarate + L-Alanine <-> L-Glutamate + Pyruvate in the default. L-alanine transaminase (EC 2.6.1.2), encoded by I6I72_RS08750 or dapC.
- 2-Oxoglutarate + L-Aspartate <-> L-Glutamate + Oxaloacetate in the default. Aspartate transaminase (EC 2.6.1.1), encoded by I6I72_RS08750.
- ATP + L-Glutamate + Ammonium -> ADP + L-Glutamine + H+ + Phosphate in the default. Glutamine synthetase (EC 6.3.1.2), encoded by I6I72_RS11270 or glnA.
- Chorismate + L-Glutamine -> Anthranilate + L-Glutamate + H+ + Pyruvate in the default. Anthranilate synthase (EC 4.1.3.27), encoded by I6I72_RS07415 or (trpD and I6I72_RS07420) or (I6I72_RS07415 and I6I72_RS07420).
- Anthranilate + 5-Phospho-alpha-D-ribose 1-diphosphate -> Diphosphate + N-(5-Phospho-D-ribosyl)anthranilate in the default. Anthranilate phosphoribosyltransferase (EC 2.4.2.18), encoded by trpD or I6I72_RS07415.
- N-(5-Phospho-D-ribosyl)anthranilate -> 1-(2-Carboxyphenylamino)-1-deoxy-D-ribulose 5-phosphate in the default. Phosphoribosylanthranilate isomerase (irreversible) (EC 5.3.1.24), encoded by trpCF or priA.
- 1-(2-Carboxyphenylamino)-1-deoxy-D-ribulose 5-phosphate + H+ -> C'-(3-Indolyl)-glycerol 3-phosphate + CO2 + H2O in the default. Indole-3-glycerol-phosphate synthase (EC 4.1.1.48), encoded by trpCF or I6I72_RS07415 or I6I72_RS11915.
- C'-(3-Indolyl)-glycerol 3-phosphate + L-Serine -> Glyceraldehyde 3-phosphate + H2O + L-Tryptophan in the default. Tryptophan synthase (indoleglycerol phosphate) (EC 4.2.1.20), encoded by trpB or (trpA and trpB).
- Glyceraldehyde 3-phosphate + NAD+ + Phosphate <-> 3-Phospho-D-glyceroyl phosphate + H+ + NADH in the default. Glyceraldehyde-3-phosphate dehydrogenase (EC 1.2.1.12, 1.2.1.59), encoded by gap or I6I72_RS02365.
- 3-Phospho-D-glycerate + ATP <-> 3-Phospho-D-glyceroyl phosphate + ADP in the default. Phosphoglycerate kinase (EC 2.7.2.3), encoded by I6I72_RS00720.
- Glyceraldehyde 3-phosphate + Sedoheptulose 7-phosphate <-> D-Erythrose 4-phosphate + D-Fructose 6-phosphate in the default. Transaldolase (EC 2.2.1.2), encoded by tal.
- D-Erythrose 4-phosphate + H2O + Phosphoenolpyruvate -> 2-Dehydro-3-deoxy-D-arabino-heptonate 7-phosphate + Phosphate in the default. 3-deoxy-D-arabino-heptulosonate 7-phosphate synthetase (EC 2.5.1.54), encoded by I6I72_RS11580.
- 2-Dehydro-3-deoxy-D-arabino-heptonate 7-phosphate -> 3-Dehydroquinate + Phosphate in the default. 3-dehydroquinate synthase (EC 4.2.3.4), encoded by aroB.
- 3-Dehydroquinate -> 3-Dehydroshikimate + H2O in the default. 3-dehydroquinate dehydratase, irreversible (EC 4.2.1.10), encoded by clpB or aroQ.
- 3-Dehydroshikimate + H+ + NADPH <-> NADP+ + Shikimate in the default. Shikimate dehydrogenase (EC 1.1.1.25, 1.1.1.282), encoded by I6I72_RS13235.
- ATP + Shikimate -> ADP + H+ + Shikimate 5-phosphate in the default. Shikimate kinase (EC 2.7.1.71), encoded by I6I72_RS13250.
- Phosphoenolpyruvate + Shikimate 5-phosphate <-> 5-O-(1-Carboxyvinyl)-3-phosphoshikimate + Phosphate in the default. 3-phosphoshikimate 1-carboxyvinyltransferase (EC 2.5.1.19), encoded by aroA.
- 5-O-(1-Carboxyvinyl)-3-phosphoshikimate -> Chorismate + Phosphate in the default. Chorismate synthase (EC 4.2.3.5), encoded by aroC.
- Chorismate -> Prephenate in the default. Chorismate mutase (EC 5.4.99.5), encoded by I6I72_RS02830.
- NAD+ + Prephenate -> 3-(4-Hydroxyphenyl)pyruvate + CO2 + NADH in the default. Prephenate dehydrogenase (EC 1.3.1.12), encoded by I6I72_RS06395.
- 2-Oxoglutarate + L-Tyrosine <-> 3-(4-Hydroxyphenyl)pyruvate + L-Glutamate in the default. Tyrosine transaminase (EC 2.6.1.1, 2.6.1.5, 2.6.1.57, 2.6.1.9), encoded by I6I72_RS08750 or pdxR.
- ATP + L-Glutamate -> ADP + L-Glutamate 5-phosphate in the default. Glutamate 5-kinase (EC 2.7.2.11), encoded by proB.
- L-Glutamate 5-phosphate + H+ + NADPH -> L-Glutamate 5-semialdehyde + NADP+ + Phosphate in the default. Glutamate-5-semialdehyde dehydrogenase (EC 1.2.1.41), encoded by I6I72_RS10680.
- L-Glutamate 5-semialdehyde -> 1-Pyrroline-5-carboxylate + H2O + H+ in the default. L-glutamate 5-semialdehyde dehydratase (spontaneous), spontaneous (no gene).
- 1-Pyrroline-5-carboxylate + 2 H+ + NADPH -> NADP+ + L-Proline in the default. Pyrroline-5-carboxylate reductase (EC 1.5.1.2), encoded by proC.
- 1-Pyrroline-5-carboxylate + 2 H+ + NADH -> NAD+ + L-Proline in the default. Pyrroline-5-carboxylate reductase(nadh) (EC 1.5.1.2, 1.5.99.8), encoded by proC.
- 2-Oxoglutarate + L-Isoleucine <-> (S)-3-Methyl-2-oxopentanoate + L-Glutamate in the default. Isoleucine transaminase (EC 2.6.1.42), encoded by I6I72_RS11490.
- 2-Oxoglutarate + L-Leucine <-> 4-Methyl-2-oxopentanoate + L-Glutamate in the default. Leucine transaminase (EC 2.6.1.42, 2.6.1.6, 2.6.1.67), encoded by I6I72_RS11490.
- 4-Methyl-2-oxopentanoate + L-Glutamate -> 2-Oxoglutarate + L-Leucine in the default. Leucine transaminase (irreversible) (EC 2.6.1.42, 2.6.1.6, 2.6.1.67), no gene assigned.
- Isocitrate + NADP+ <-> 2-Oxoglutarate + CO2 + NADPH in the default. Isocitrate dehydrogenase (NADP) (EC 1.1.1.42), encoded by I6I72_RS04220 or I6I72_RS04195.
- 2-Oxoglutarate + L-Phenylalanine <-> L-Glutamate + Phenylpyruvate in the default. Phenylalanine transaminase (EC 2.6.1.1, 2.6.1.5, 2.6.1.57, 2.6.1.9), encoded by I6I72_RS08750 or pdxR.
- 3-Phosphohydroxypyruvate + L-Glutamate -> 2-Oxoglutarate + O-Phospho-L-serine in the default. Phosphoserine transaminase (EC 2.6.1.52), encoded by serC.
- 2-Oxoglutarate + N-Succinyl-LL-2,6-diaminoheptanedioate <-> L-Glutamate + N-Succinyl-2-L-amino-6-oxoheptanedioate in the default. Succinyldiaminopimelate transaminase (EC 2.6.1.17), encoded by I6I72_RS13450 or dapC or I6I72_RS03080.
- 2-Oxoglutarate + L-Valine <-> 3-Methyl-2-oxobutanoate + L-Glutamate in the default. Valine transaminase (EC 2.6.1.42, 2.6.1.6), encoded by I6I72_RS11490.
- 3-Methyl-2-oxobutanoate + Acetyl-CoA + H2O -> 3-Carboxy-3-hydroxy-4-methylpentanoate + CoA + H+ in the default. 2-isopropylmalate synthase (EC 2.3.3.13), encoded by leuA.
- H2O + O-Phospho-L-serine -> Phosphate + L-Serine in the default. Phosphoserine phosphatase (L-serine) (EC 3.1.3.3), encoded by I6I72_RS00585 or (I6I72_RS07045 and I6I72_RS05305 and serB).
- Acetyl-CoA + L-Serine <-> O-Acetyl-L-serine + CoA in the default. Serine O-acetyltransferase (EC 2.3.1.30), encoded by epsC.
- O-Acetyl-L-serine + Hydrogen sulfide -> Acetate + L-Cysteine in the default. Cysteine synthase (EC 2.5.1.47, 2.5.1.65), encoded by cysK.
- L-Cysteine + O-Succinyl-L-homoserine -> L-Cystathionine + H+ + Succinate in the default. O-succinylhomoserine lyase (L-cysteine) (EC 2.5.1.48), encoded by I6I72_RS10250.
- L-Cystathionine + H2O -> L-Homocysteine + Ammonium + Pyruvate in the default. Cystathionine b-lyase (EC 4.4.1.8), encoded by I6I72_RS10825.
- 2-Oxobutanoate + H+ + Pyruvate -> (S)-2-Aceto-2-hydroxybutanoate + CO2 in the default. 2-aceto-2-hydroxybutanoate synthase (EC 2.2.1.6), encoded by ilvN or I6I72_RS01165 or I6I72_RS03535.
- H+ + 2 Pyruvate -> (S)-2-Acetolactate + CO2 in the default. Acetolactate synthase (EC 2.2.1.6), encoded by I6I72_RS03535 or (ilvN and I6I72_RS01165).
- ATP + Bicarbonate + Pyruvate -> ADP + H+ + Oxaloacetate + Phosphate in the default. Pyruvate carboxylase (EC 6.4.1.1), encoded by I6I72_RS04040.
- Acetyl-CoA + H2O + Oxaloacetate -> Citrate + CoA + H+ in the default. Citrate synthase (EC 2.3.3.1, 2.3.3.16, 2.3.3.3), encoded by I6I72_RS03005.
- Citrate <-> Isocitrate in the default. Aconitate hydratase (EC 4.2.1.3), encoded by can.
- L-Serine -> Ammonium + Pyruvate in the default. L-serine deaminase (EC 4.3.1.15, 4.3.1.17, 4.3.1.19), encoded by I6I72_RS12660 or I6I72_RS13135.
- H+ + Prephenate -> CO2 + H2O + Phenylpyruvate in the default. Prephenate dehydratase (EC 4.2.1.51, 4.2.1.91), encoded by pheA.
- D-Erythrose 4-phosphate + D-Xylulose 5-phosphate <-> D-Fructose 6-phosphate + Glyceraldehyde 3-phosphate in the default. Transketolase (EC 2.2.1.1), encoded by tkt.
- Dihydroxyacetone phosphate <-> Glyceraldehyde 3-phosphate in the default. Triose-phosphate isomerase (EC 5.3.1.1), encoded by tpiA.
- L-Aspartate + ATP + L-Glutamine + H2O -> AMP + L-Asparagine + L-Glutamate + H+ + Diphosphate in the default. Asparagine synthase (glutamine-hydrolysing) (EC 6.3.5.4), encoded by asnB.
- H2O + L-Histidinol phosphate -> L-Histidinol + Phosphate in the default. Histidinol-phosphatase (EC 3.1.3.15), encoded by hisB or I6I72_RS03195.
- H2O + L-Histidinol + 2 NAD+ -> 3 H+ + L-Histidine + 2 NADH in the default. Histidinol dehydrogenase (EC 1.1.1.23), encoded by hisD.
- (R)-2,3-Dihydroxy-3-methylbutanoate -> 3-Methyl-2-oxobutanoate + H2O in the default. Dihydroxy-acid dehydratase (2,3-dihydroxy-3-methylbutanoate) (EC 4.2.1.9), encoded by ilvD.
- (R)-2,3-Dihydroxy-3-methylpentanoate -> (S)-3-Methyl-2-oxopentanoate + H2O in the default. Dihydroxy-acid dehydratase (2,3-dihydroxy-3-methylpentanoate) (EC 4.2.1.9), encoded by ilvD.
- D-Glycerate 2-phosphate <-> H2O + Phosphoenolpyruvate in the default. Enolase (EC 4.2.1.11), encoded by eno.
- ADP + H+ + Phosphoenolpyruvate -> ATP + Pyruvate in the default. Pyruvate kinase (EC 2.7.1.40), encoded by pyk.
- L-Homoserine + NADP+ <-> L-Aspartate 4-semialdehyde + H+ + NADPH in the default. Homoserine dehydrogenase (NADPH) (EC 1.1.1.3), encoded by I6I72_RS01580.
- ATP + L-Homoserine -> ADP + H+ + O-Phospho-L-homoserine in the default. Homoserine kinase (EC 2.7.1.39), encoded by thrB.
- H2O + O-Phospho-L-homoserine -> Phosphate + L-Threonine in the default. Threonine synthase (EC 4.2.3.1), encoded by thrC.
- L-Threonine -> Acetaldehyde + Glycine in the default. Threonine aldolase (EC 4.1.2.48, 4.1.2.5), encoded by I6I72_RS04445.
- L-Threonine -> 2-Oxobutanoate + Ammonium in the default. L-threonine deaminase (EC 4.3.1.19), encoded by ilvA or I6I72_RS12660.
- L-Homoserine + Succinyl-CoA -> CoA + O-Succinyl-L-homoserine in the default. Homoserine O-succinyltransferase (EC 2.3.1.46), no gene assigned.
- D-Glycerate 2-phosphate <-> 3-Phospho-D-glycerate in the default. Phosphoglycerate mutase (EC 5.4.2.1, 5.4.2.11, 5.4.2.12), encoded by I6I72_RS08410 or I6I72_RS10695 or I6I72_RS05350.
- 3-Phospho-D-glycerate + NAD+ -> 3-Phosphohydroxypyruvate + H+ + NADH in the default. Phosphoglycerate dehydrogenase (EC 1.1.1.95), encoded by I6I72_RS10645 or serA.
- D-Ribulose 5-phosphate <-> D-Xylulose 5-phosphate in the default. Ribulose 5-phosphate 3-epimerase (EC 5.1.3.1), encoded by rpe.
- H2O + N-Succinyl-LL-2,6-diaminoheptanedioate -> LL-2,6-Diaminoheptanedioate + Succinate in the default. Succinyl-diaminopimelate desuccinylase (EC 3.5.1.18), encoded by dapE or I6I72_RS06805.
- LL-2,6-Diaminoheptanedioate <-> Meso-2,6-Diaminoheptanedioate in the default. Diaminopimelate epimerase (EC 5.1.1.7), encoded by dapF.
- Meso-2,6-Diaminoheptanedioate + H+ -> CO2 + L-Lysine in the default. Diaminopimelate decarboxylase (EC 4.1.1.20), encoded by lysA.
- H2O + Succinyl-CoA + 2,3,4,5-Tetrahydrodipicolinate -> CoA + N-Succinyl-2-L-amino-6-oxoheptanedioate in the default. Tetrahydrodipicolinate succinylase (EC 2.3.1.117), encoded by dapD.

Genes: argB, ilvN, I6I72_RS01165, I6I72_RS03535, I6I72_RS10770, I6I72_RS03145, I6I72_RS04085, can, I6I72_RS13450, argC, I6I72_RS08865, I6I72_RS08750, dapC, trpD, I6I72_RS07415, I6I72_RS07420, argH, I6I72_RS13465, I6I72_RS06185, asnB, I6I72_RS06190, hisG, I6I72_RS02830, aroC, I6I72_RS03005, cysK, I6I72_RS10825, lysA, dapF, I6I72_RS11580, ilvD, aroB, clpB, aroQ, eno, I6I72_RS10680, gap, I6I72_RS02365, glyA, I6I72_RS11270, glnA, proB, hisD, hisB, I6I72_RS03195, I6I72_RS01580, thrB, I6I72_RS11865, hisC, I6I72_RS04220, I6I72_RS04195, hisH, hisF, trpCF, I6I72_RS11915, I6I72_RS11490, leuA, metK, metE, argF, argJ, proC, I6I72_RS04040, I6I72_RS10645, serA, I6I72_RS00720, I6I72_RS08410, I6I72_RS10695, I6I72_RS05350, pdxR, I6I72_RS06395, pheA, priA, hisI, I6I72_RS00480, aroA, serC, I6I72_RS00585, I6I72_RS07045, I6I72_RS05305, serB, pyk, I6I72_RS05525, rpe, dapE, I6I72_RS06805, I6I72_RS03080, epsC, I6I72_RS12660, I6I72_RS13135, I6I72_RS13235, I6I72_RS13250, I6I72_RS10250, tal, dapD, I6I72_RS04445, ilvA, thrC, tkt, tpiA, trpB, trpA